MNXR145250: Testicular 17-beta-hydroxysteroid dehydrogenase

Reaction: testosterone + NADP(+) = H(+) + androst-4-ene-3,17-dione + NADPH
Mass and charge balanced.
Compounds:
- testosterone (MNXM1363892; chebi:17347), C19H28O2, charge 0, SMILES C[C@]12CC[C@H]3[C@@H](CCC4=CC(=O)CC[C@@]43C)[C@@H]1CC[C@@H]2O
- NADP(+) (MNXM5; chebi:58349), C21H25N7O17P3, charge -3, SMILES NC(=O)C1=CC=C[N+]([C@@H]2O[C@H](COP(=O)([O-])OP(=O)([O-])OC[C@H]3O[C@@H](N4C=NC5=C4N=CN=C5N)[C@H](OP(=O)([O-])[O-])[C@@H]3O)[C@@H](O)[C@H]2O)=C1
- H(+) (MNXM1; mnx:PROTON), H, charge 1, SMILES [H+]
- androst-4-ene-3,17-dione (MNXM730402; chebi:16422), C19H26O2, charge 0, SMILES C[C@]12CCC(=O)C=C1CC[C@@H]1[C@@H]2CC[C@]2(C)C(=O)CC[C@@H]12
- NADPH (MNXM738702; chebi:57783), C21H26N7O17P3, charge -4, SMILES NC(=O)C1=CN([C@@H]2O[C@H](COP(=O)([O-])OP(=O)([O-])OC[C@H]3O[C@@H](N4C=NC5=C4N=CN=C5N)[C@H](OP(=O)([O-])[O-])[C@@H]3O)[C@@H](O)[C@H]2O)C=CC1
EC numbers: 1.1.1.184 (carbonyl reductase (NADPH)); 1.1.1.2 (alcohol dehydrogenase (NADP(+))); 1.1.1.213 (3alpha-hydroxysteroid dehydrogenase (Re-specific)); 1.1.1.51 (3(or 17)beta-hydroxysteroid dehydrogenase); 1.1.1.64 (testosterone 17beta-dehydrogenase (NADP(+)))

The same reaction in each source database:
- BiGG HSD17B3r (Testicular 17-beta-hydroxysteroid dehydrogenase): Nicotinamide adenine dinucleotide phosphate + Tststerone c = H+ + Nicotinamide adenine dinucleotide phosphate - reduced + Androst-4-ene-3,17-dione
- BiGG RE2766C (17Beta-Estradiol 17-Dehydrogenase): H+ + Nicotinamide adenine dinucleotide phosphate - reduced + Androst-4-ene-3,17-dione = Nicotinamide adenine dinucleotide phosphate + Tststerone c
- KEGG R01838 (testosterone:NADP+ 17-oxidoreductase): Testosterone + NADP+ <=> Androstenedione + NADPH + H+
- MetaCyc 1.1.1.64-RXN: testosterone + NADP+ <= androstenedione + NADPH + H+
- Rhea 14981: testosterone + NADP(+) = androst-4-ene-3,17-dione + NADPH + H(+)
- SABIO-RK 1917: NADP+ + Testosterone = H+ + NADPH + Androst-4-ene-3,17-dione
- ModelSEED rxn01338 (Testosterone:NADP+ 17-oxidoreductase; 17-ketoreductase; 17beta-hydroxysteroid:NADP+ 17-oxidoreductase; NADP-dependent testosterone-17beta-oxidoreductase; R01838; Testosterone 17-beta-dehydrogenase (NADP+); testosterone 17beta-dehydrogenase (NADP); testosterone 17beta-dehydrogenase (NADP+); testosterone:NADP+ 17-oxidoreductase): NADP + Testosterone = NADPH + H+ + Androstenedione
- ModelSEED rxn33213 (Testosterone 17-beta-dehydrogenase (NADP+); 17-ketoreductase; 17beta-hydroxysteroid:NADP+ 17-oxidoreductase; NADP-dependent testosterone-17beta-oxidoreductase; Testosterone:NADP+ 17-oxidoreductase; rxn7_x; testosterone 17beta-dehydrogenase (NADP); testosterone 17beta-dehydrogenase (NADP+); testosterone:NADP+ 17-oxidoreductase): NADP + Testosterone = NADPH + H+ + Androstenedione
- VMH HSD17B3r: h + Nicotinamide adenine dinucleotide phosphate - reduced + androst-4-ene-3,17-dione => Nicotinamide adenine dinucleotide phosphate + testosterone
- VMH RE2766C: Nicotinamide adenine dinucleotide phosphate + testosterone => h + Nicotinamide adenine dinucleotide phosphate - reduced + androst-4-ene-3,17-dione
